Putative ubiquitin-conjugating enzyme E2 N-like (gene UBE2NL, UniProt Q5JXB2, HMDBP09281)

Organism: Homo sapiens
Type: enzyme
General function: Involved in acid-amino acid ligase activity
Domains: UQ_con (PF00179)

Associated metabolites:
Adenosine monophosphate; Pyrophosphate; Adenosine triphosphate; Phosphate

Gene Ontology:
Function: acid-amino acid ligase activity; catalytic activity; ligase activity; small conjugating protein ligase activity; ligase activity, forming carbon-nitrogen bonds
Process: protein modification process; post-translational protein modification; metabolic process; macromolecule metabolic process; regulation of protein metabolic process; biological regulation; macromolecule modification; regulation of biological process; regulation of metabolic process; regulation of macromolecule metabolic process

References:
PMID 17924679, PMID 15772651